Organism: Mus musculus

Ligands in cell-cell communication lists:
Bmp2 (Bone morphogenetic protein 2): listed by ConnectomeDB2025, NicheNet v1; inferred from the human pair; predicted; PMID 23029472
Bmp4 (Bone morphogenetic protein 4): listed by ConnectomeDB2025; inferred from the human pair; PMID 23029472
Bmp5 (Bone morphogenetic protein 5): listed by ConnectomeDB2025; inferred from the human pair; PMID 23029472
Bmp6 (Bone morphogenetic protein 6): listed by ConnectomeDB2025; inferred from the human pair; PMID 23029472
Bmp7 (Bone morphogenetic protein 7): listed by ConnectomeDB2025; inferred from the human pair; PMID 23029472
Neo1 (Neogenin): listed by Baccin 2020; most lists have ligand and receptor the other way round; membrane ligand; curators' verdict: correct; PMID 29259705

Receptor: Rgma
Protein name: Repulsive guidance molecule A